Integration of lipid metabolic and inflammatory signaling in macrophages by LXRs
PMC2792482

Text mining of the figure suggests these Homo sapiens genes: TLR4, TLR3, IRF3, NOD2, TNF
